iEC1344_C: Transport, Outer Membrane Porin (part 1 of 2)
Organism: Escherichia coli C
278 reactions and 7 genes.
The model file names no subsystems; reactions are grouped by the subsystem or pathway that their identifiers have in BiGG, VMH, KEGG or MetaCyc, so a group may be only a fragment of its pathway.

1. (R)-Propane-1,2-diol transport via diffusion (extracellular to periplasm)
   (R)-Propane-1,2-diol [extracellular space] <=> (R)-Propane-1,2-diol [periplasm]
   Genes: PhoE [locus_3116] or OmpF [locus_274] or OmpN [locus_4249] or OmpC [locus_1413]

2. (S)-Propane-1,2-diol transport via diffusion (extracellular to periplasm)
   (S)-Propane-1,2-diol [extracellular space] <=> (S)-Propane-1,2-diol [periplasm]
   Genes: PhoE [locus_3116] or OmpF [locus_274] or OmpN [locus_4249] or OmpC [locus_1413]

3. 23cAMP transport via diffusion (extracellular to periplasm)
   2',3'-Cyclic AMP [extracellular space] <=> 2',3'-Cyclic AMP [periplasm]
   Genes: PhoE [locus_3116] or OmpF [locus_274] or OmpN [locus_4249] or OmpC [locus_1413]

4. 23cCMP transport via diffusion (extracellular to periplasm)
   2',3'-Cyclic CMP [extracellular space] <=> 2',3'-Cyclic CMP [periplasm]
   Genes: PhoE [locus_3116] or OmpF [locus_274] or OmpN [locus_4249] or OmpC [locus_1413]

5. 23cGMP transport via diffusion (extracellular to periplasm)
   2',3'-Cyclic GMP [extracellular space] <=> 2',3'-Cyclic GMP [periplasm]
   Genes: PhoE [locus_3116] or OmpF [locus_274] or OmpN [locus_4249] or OmpC [locus_1413]

6. 23cUMP transport via diffusion (extracellular to periplasm)
   2',3'-Cyclic UMP [extracellular space] <=> 2',3'-Cyclic UMP [periplasm]
   Genes: PhoE [locus_3116] or OmpF [locus_274] or OmpN [locus_4249] or OmpC [locus_1413]

7. 2,3-diaminopropionate transport via diffusion
   2,3-diaminopropionate [extracellular space] <=> 2,3-diaminopropionate [periplasm]
   Genes: PhoE [locus_3116] or OmpF [locus_274] or OmpN [locus_4249] or OmpC [locus_1413]

8. Meso-2,6-Diaminoheptanedioate transport via diffusion (extracellular to periplasm)
   Meso-2,6-Diaminoheptanedioate [extracellular space] <=> Meso-2,6-Diaminoheptanedioate [periplasm]
   Genes: PhoE [locus_3116] or OmpF [locus_274] or OmpN [locus_4249] or OmpC [locus_1413]

9. Dihydroxyphenylacetaldehyde transport via diffusion (extracellular to periplasm)
   3,4-Dihydroxyphenylacetaldehyde [extracellular space] <=> 3,4-Dihydroxyphenylacetaldehyde [periplasm]
   Genes: PhoE [locus_3116] or OmpF [locus_274] or OmpN [locus_4249] or OmpC [locus_1413]

10. 3GMP transport via diffusion (extracellular to periplasm)
   Guanosine 3 phosphate [extracellular space] <=> Guanosine 3 phosphate [periplasm]
   Genes: OmpF [locus_274] or OmpN [locus_4249] or OmpC [locus_1413] or PhoE [locus_3116]

11. 3AMP transport via diffusion (extracellular to periplasm)
   3 AMP [extracellular space] <=> 3 AMP [periplasm]
   Genes: PhoE [locus_3116] or OmpF [locus_274] or OmpN [locus_4249] or OmpC [locus_1413]

12. 3CMP transport via diffusion (extracellular to periplasm)
   3 CMP [extracellular space] <=> 3 CMP [periplasm]
   Genes: PhoE [locus_3116] or OmpF [locus_274] or OmpN [locus_4249] or OmpC [locus_1413]

13. 3-hydroxypropionate transport via diffusion (extracellular to periplasm)
   3-Hydroxypropanoate [extracellular space] <=> 3-Hydroxypropanoate [periplasm]
   Genes: OmpN [locus_4249] or OmpF [locus_274] or OmpC [locus_1413] or PhoE [locus_3116]

14. 4-aminobutyrate transport via diffusion (extracellular to periplasm)
   4-Aminobutanoate [extracellular space] <=> 4-Aminobutanoate [periplasm]
   Genes: PhoE [locus_3116] or OmpF [locus_274] or OmpN [locus_4249] or OmpC [locus_1413]

15. Acetoacetate transport via diffusion (extracellular to periplasm)
   Acetoacetate [extracellular space] <=> Acetoacetate [periplasm]
   Genes: PhoE [locus_3116] or OmpF [locus_274] or OmpN [locus_4249] or OmpC [locus_1413]

16. Acetaldehyde transport via diffusion (extracellular to periplasm)
   Acetaldehyde [extracellular space] <=> Acetaldehyde [periplasm]
   Genes: PhoE [locus_3116] or OmpF [locus_274] or OmpN [locus_4249] or OmpC [locus_1413]

17. N-acetyl-D-galactosamine 1-phosphate transport via diffusion (extracellular to periplasm)
   N-Acetyl-D-galactosamine 1-phosphate [extracellular space] <=> N-Acetyl-D-galactosamine 1-phosphate [periplasm]
   Genes: PhoE [locus_3116] or OmpF [locus_274] or OmpN [locus_4249] or OmpC [locus_1413]

18. N-acetyl-D-galactosamine transport via diffusion (extracellular to periplasm)
   N-Acetyl-D-galactosamine [extracellular space] <=> N-Acetyl-D-galactosamine [periplasm]
   Genes: PhoE [locus_3116] or OmpF [locus_274] or OmpN [locus_4249] or OmpC [locus_1413]

19. N-acetyl-D-glucosamine 1-phosphate transport via diffusion (extracellular to periplasm)
   N-Acetyl-D-glucosamine 1-phosphate [extracellular space] <=> N-Acetyl-D-glucosamine 1-phosphate [periplasm]
   Genes: PhoE [locus_3116] or OmpF [locus_274] or OmpN [locus_4249] or OmpC [locus_1413]

20. LalaDgluMdap (tripeptide) transport via diffusion (extracellular to periplasm)
   L-alanine-D-glutamate-meso-2,6-diaminoheptanedioate [extracellular space] <=> L-alanine-D-glutamate-meso-2,6-diaminoheptanedioate [periplasm]
   Genes: PhoE [locus_3116] or OmpF [locus_274] or OmpN [locus_4249] or OmpC [locus_1413]

21. 3UMP transport via diffusion (extracellular to periplasm)
   3 UMP [extracellular space] <=> 3 UMP [periplasm]
   Genes: PhoE [locus_3116] or OmpF [locus_274] or OmpN [locus_4249] or OmpC [locus_1413]

22. N-Acetyl-D-glucosamine transport via diffusion (extracellular to periplasm)
   N-Acetyl-D-glucosamine [extracellular space] <=> N-Acetyl-D-glucosamine [periplasm]
   Genes: PhoE [locus_3116] or OmpF [locus_274] or OmpN [locus_4249] or OmpC [locus_1413]

23. 4-hydroxyphenylacetaldehyde transport via diffusion (extracellular to periplasm)
   4-Hydroxyphenylacetaldehyde [extracellular space] <=> 4-Hydroxyphenylacetaldehyde [periplasm]
   Genes: PhoE [locus_3116] or OmpF [locus_274] or OmpN [locus_4249] or OmpC [locus_1413]

24. LalaDgluMdapDala (pentapeptide) transport via diffusion (extracellular to periplasm)
   L-alanine-D-glutamate-meso-2,6-diaminoheptanedioate-D-alanine [extracellular space] <=> L-alanine-D-glutamate-meso-2,6-diaminoheptanedioate-D-alanine [periplasm]
   Genes: PhoE [locus_3116] or OmpF [locus_274] or OmpN [locus_4249] or OmpC [locus_1413]

25. N-acetyl-D-mannosamine transport via diffusion (extracellular to periplasm)
   N-Acetyl-D-mannosamine [extracellular space] <=> N-Acetyl-D-mannosamine [periplasm]
   Genes: PhoE [locus_3116] or OmpF [locus_274] or OmpN [locus_4249] or OmpC [locus_1413]

26. N-acetylmuramate transport via diffusion (extracellular to periplasm)
   N-Acetylmuramate [extracellular space] => N-Acetylmuramate [periplasm]
   Genes: PhoE [locus_3116] or OmpF [locus_274] or OmpN [locus_4249] or OmpC [locus_1413]

27. 5-Dehydro-D-gluconate transport via diffusion (extracellular to periplasm)
   5-Dehydro-D-gluconate [extracellular space] <=> 5-Dehydro-D-gluconate [periplasm]
   Genes: PhoE [locus_3116] or OmpF [locus_274] or OmpC [locus_1413] or OmpN [locus_4249]

28. 5-Methylthio-D-ribose transport via proton diffusion (extracellular to periplasm)
   5-Methylthio-D-ribose [extracellular space] <=> 5-Methylthio-D-ribose [periplasm]
   Genes: OmpN [locus_4249] or OmpF [locus_274] or OmpC [locus_1413] or PhoE [locus_3116]

29. Alpha-ketoglutarate transport via diffusion (extracellular to periplasm)
   2-Oxoglutarate [extracellular space] <=> 2-Oxoglutarate [periplasm]
   Genes: PhoE [locus_3116] or OmpF [locus_274] or OmpN [locus_4249] or OmpC [locus_1413]

30. O-Acetyl-L-serine transport via diffusion (extracellular to periplasm)
   O-Acetyl-L-serine [extracellular space] <=> O-Acetyl-L-serine [periplasm]
   Genes: OmpN [locus_4249] or OmpC [locus_1413] or PhoE [locus_3116] or OmpF [locus_274]

31. D-alanyl-D-alanine (DalaDala) transport via diffusion (extracellular to periplasm)
   D-Alanyl-D-alanine [extracellular space] <=> D-Alanyl-D-alanine [periplasm]
   Genes: PhoE [locus_3116] or OmpF [locus_274] or OmpN [locus_4249] or OmpC [locus_1413]

32. Acetate transport via diffusion (extracellular to periplasm)
   Acetate [extracellular space] <=> Acetate [periplasm]
   Genes: PhoE [locus_3116] or OmpF [locus_274] or OmpN [locus_4249] or OmpC [locus_1413]

33. Adenine transport via diffusion (extracellular to periplasm)
   Adenine [extracellular space] <=> Adenine [periplasm]
   Genes: PhoE [locus_3116] or OmpF [locus_274] or OmpN [locus_4249] or OmpC [locus_1413]

34. L-alanine transport via diffusion (extracellular to periplasm)
   L-Alanine [extracellular space] <=> L-Alanine [periplasm]
   Genes: PhoE [locus_3116] or OmpF [locus_274] or OmpN [locus_4249] or OmpC [locus_1413]

35. Allantoin transport via diffusion (extracellular to periplasm)
   Allantoin [extracellular space] <=> Allantoin [periplasm]
   Genes: PhoE [locus_3116] or OmpF [locus_274] or OmpN [locus_4249] or OmpC [locus_1413]

36. Allose transport via diffusion (extracellular to periplasm)
   D-Allose [extracellular space] <=> D-Allose [periplasm]
   Genes: PhoE [locus_3116] or OmpF [locus_274] or OmpN [locus_4249] or OmpC [locus_1413]

37. Agmatine transport via diffusion (extracellular to periplasm)
   Agmatine [extracellular space] <=> Agmatine [periplasm]
   Genes: PhoE [locus_3116] or OmpF [locus_274] or OmpN [locus_4249] or OmpC [locus_1413]

38. AMP transport via diffusion (extracellular to periplasm)
   AMP [extracellular space] <=> AMP [periplasm]
   Genes: OmpC [locus_1413] or OmpF [locus_274] or OmpN [locus_4249] or PhoE [locus_3116]

39. GlcNAc-anhMurNAc transport via diffusion (extracellular to periplasm)
   N-Acetyl-D-glucosamine(anhydrous)N-Acetylmuramic acid [extracellular space] <=> N-Acetyl-D-glucosamine(anhydrous)N-Acetylmuramic acid [periplasm]
   Genes: PhoE [locus_3116] or OmpF [locus_274] or OmpN [locus_4249] or OmpC [locus_1413]

40. L-aspartate transport via diffusion (extracellular to periplasm)
   L-Aspartate [extracellular space] <=> L-Aspartate [periplasm]
   Genes: PhoE [locus_3116] or OmpF [locus_274] or OmpN [locus_4249] or OmpC [locus_1413]

41. Beta-alanine transport via diffusion (extracellular to periplasm)
   Beta-Alanine [extracellular space] <=> Beta-Alanine [periplasm]
   Genes: PhoE [locus_3116] or OmpF [locus_274] or OmpN [locus_4249] or OmpC [locus_1413]

42. L-Cysteinylglycine transport via diffusion (extracellular to periplasm)
   Cys Gly [extracellular space] <=> Cys Gly [periplasm]
   Genes: PhoE [locus_3116] or OmpF [locus_274] or OmpN [locus_4249] or OmpC [locus_1413]

43. Choline transport via diffusion (extracellular to periplasm)
   Choline [extracellular space] <=> Choline [periplasm]
   Genes: PhoE [locus_3116] or OmpF [locus_274] or OmpN [locus_4249] or OmpC [locus_1413]

44. Biotin transport via diffusion (extracellular to periplasm)
   Biotin [extracellular space] <=> Biotin [periplasm]
   Genes: OmpC [locus_1413] or OmpN [locus_4249] or PhoE [locus_3116] or OmpF [locus_274]

45. Chitobiose transport via diffusion (extracellular to periplasm)
   N,N'-diacetylchitobiose [extracellular space] <=> N,N'-diacetylchitobiose [periplasm]
   Genes: OmpC [locus_1413] or OmpF [locus_274] or OmpN [locus_4249] or PhoE [locus_3116]

46. Butanesulfonate transport via diffusion (extracellular to periplasm)
   Butanesulfonate [extracellular space] <=> Butanesulfonate [periplasm]
   Genes: PhoE [locus_3116] or OmpF [locus_274] or OmpN [locus_4249] or OmpC [locus_1413]

47. Butyrate transport via diffusion (extracellular to periplasm)
   Butyrate (n-C4:0) [extracellular space] <=> Butyrate (n-C4:0) [periplasm]
   Genes: PhoE [locus_3116] or OmpF [locus_274] or OmpN [locus_4249] or OmpC [locus_1413]

48. Citrate transport via diffusion (extracellular to periplasm)
   Citrate [extracellular space] <=> Citrate [periplasm]
   Genes: PhoE [locus_3116] or OmpF [locus_274] or OmpN [locus_4249] or OmpC [locus_1413]

49. Calcium (Ca+2) transport via diffusion (extracellular to periplasm), EC 3.6.3.8
   Calcium [extracellular space] <=> Calcium [periplasm]
   Genes: PhoE [locus_3116] or OmpF [locus_274] or OmpN [locus_4249] or OmpC [locus_1413]

50. Chloride (Cl-1) transport via diffusion (extracellular to periplasm)
   Chloride [extracellular space] <=> Chloride [periplasm]
   Genes: PhoE [locus_3116] or OmpF [locus_274] or OmpN [locus_4249] or OmpC [locus_1413]

51. CMP transport via diffusion (extracellular to periplasm)
   CMP [extracellular space] <=> CMP [periplasm]
   Genes: PhoE [locus_3116] or OmpF [locus_274] or OmpN [locus_4249] or OmpC [locus_1413]

52. Chloramphenicol transport via diffusion (extracellular to periplasm)
   Chloramphenicol [extracellular space] <=> Chloramphenicol [periplasm]
   Genes: OmpN [locus_4249] or OmpC [locus_1413] or OmpF [locus_274] or PhoE [locus_3116]

53. Cadmium (Cd+2) transport via diffusion (extracellular to periplasm)
   Cadmium [extracellular space] <=> Cadmium [periplasm]
   Genes: PhoE [locus_3116] or OmpF [locus_274] or OmpN [locus_4249] or OmpC [locus_1413]

54. CO2 transport via diffusion (extracellular to periplasm)
   CO2 [extracellular space] <=> CO2 [periplasm]
   Genes: PhoE [locus_3116] or OmpF [locus_274] or OmpN [locus_4249] or OmpC [locus_1413]

55. Cobalt (Co+2) transport via diffusion (extracellular to periplasm)
   Co2+ [extracellular space] <=> Co2+ [periplasm]
   Genes: PhoE [locus_3116] or OmpF [locus_274] or OmpN [locus_4249] or OmpC [locus_1413]

56. D-carnitine transport via diffusion (extracellular to periplasm)
   D-Carnitine [extracellular space] <=> D-Carnitine [periplasm]
   Genes: OmpN [locus_4249] or OmpC [locus_1413] or OmpF [locus_274] or PhoE [locus_3116]

57. L-carnitine transport via diffusion (extracellular to periplasm)
   L-Carnitine [extracellular space] <=> L-Carnitine [periplasm]
   Genes: PhoE [locus_3116] or OmpF [locus_274] or OmpN [locus_4249] or OmpC [locus_1413]

58. Cytosine transport via diffusion (extracellular to periplasm)
   Cytosine [extracellular space] <=> Cytosine [periplasm]
   Genes: PhoE [locus_3116] or OmpF [locus_274] or OmpN [locus_4249] or OmpC [locus_1413]

59. D-Alanine transport via diffusion (extracellular to periplasm)
   D-Alanine [extracellular space] <=> D-Alanine [periplasm]
   Genes: PhoE [locus_3116] or OmpF [locus_274] or OmpN [locus_4249] or OmpC [locus_1413]

60. DAMP transport via diffusion (extracellular to periplasm)
   DAMP [extracellular space] <=> DAMP [periplasm]
   Genes: PhoE [locus_3116] or OmpF [locus_274] or OmpN [locus_4249] or OmpC [locus_1413]

61. 1,5-Diaminopentane transport via diffusion (extracellular to periplasm)
   1,5-Diaminopentane [extracellular space] <=> 1,5-Diaminopentane [periplasm]
   Genes: PhoE [locus_3116] or OmpF [locus_274] or OmpN [locus_4249] or OmpC [locus_1413]

62. Copper (Cu+2) transport via diffusion (extracellular to periplasm)
   Copper [extracellular space] <=> Copper [periplasm]
   Genes: OmpC [locus_1413] or PhoE [locus_3116] or OmpF [locus_274] or OmpN [locus_4249]

63. Copper (Cu+1) transport via diffusion (extracellular to periplasm)
   Cu+ [extracellular space] <=> Cu+ [periplasm]
   Genes: PhoE [locus_3116] or OmpF [locus_274] or OmpN [locus_4249] or OmpC [locus_1413]

64. Cyanide transport via diffusion (extracellular to periplasm)
   Hydrogen cyanide [extracellular space] <=> Hydrogen cyanide [periplasm]
   Genes: PhoE [locus_3116] or OmpF [locus_274] or OmpN [locus_4249] or OmpC [locus_1413]

65. Decanoate transport via diffusion (extracellular to periplasm)
   Decanoate (n-C10:0) [extracellular space] <=> Decanoate (n-C10:0) [periplasm]
   Genes: PhoE [locus_3116] or OmpF [locus_274] or OmpN [locus_4249] or OmpC [locus_1413]

66. DCMP transport via diffusion (extracellular to periplasm)
   DCMP [extracellular space] <=> DCMP [periplasm]
   Genes: PhoE [locus_3116] or OmpF [locus_274] or OmpN [locus_4249] or OmpC [locus_1413]

67. Cyanate transport via diffusion (extracellular to periplasm)
   Cyanate [extracellular space] <=> Cyanate [periplasm]
   Genes: PhoE [locus_3116] or OmpF [locus_274] or OmpN [locus_4249] or OmpC [locus_1413]

68. D-cysteine transport via diffusion (extracellular to periplasm)
   D-Cysteine [extracellular space] <=> D-Cysteine [periplasm]
   Genes: PhoE [locus_3116] or OmpF [locus_274] or OmpN [locus_4249] or OmpC [locus_1413]

69. 2-dehydro-3-deoxy-D-gluconate transport via diffusion (extracellular to periplasm)
   2-Dehydro-3-deoxy-D-gluconate [extracellular space] <=> 2-Dehydro-3-deoxy-D-gluconate [periplasm]
   Genes: OmpF [locus_274] or OmpN [locus_4249] or OmpC [locus_1413] or PhoE [locus_3116]

70. L-cysteine transport via diffusion (extracellular to periplasm)
   L-Cysteine [extracellular space] <=> L-Cysteine [periplasm]
   Genes: PhoE [locus_3116] or OmpF [locus_274] or OmpN [locus_4249] or OmpC [locus_1413]

71. DGMP transport via diffusion (extracellular to periplasm)
   DGMP [extracellular space] <=> DGMP [periplasm]
   Genes: PhoE [locus_3116] or OmpF [locus_274] or OmpN [locus_4249] or OmpC [locus_1413]

72. Deoxyguanosine transport via diffusion (extracellular to periplasm)
   Deoxyguanosine [extracellular space] <=> Deoxyguanosine [periplasm]
   Genes: PhoE [locus_3116] or OmpF [locus_274] or OmpN [locus_4249] or OmpC [locus_1413]

73. Dihydroxyacetone transport via diffusion (extracellular to periplasm)
   Dihydroxyacetone [extracellular space] <=> Dihydroxyacetone [periplasm]
   Genes: PhoE [locus_3116] or OmpF [locus_274] or OmpN [locus_4249] or OmpC [locus_1413]

74. Cytidine transport via diffusion (extracellular to periplasm)
   Cytidine [extracellular space] <=> Cytidine [periplasm]
   Genes: PhoE [locus_3116] or OmpF [locus_274] or OmpN [locus_4249] or OmpC [locus_1413]

75. Arbutin transport via diffusion (extracellular to periplasm)
   Arbutin [extracellular space] => Arbutin [periplasm]
   Genes: OmpC [locus_1413] or OmpN [locus_4249] or PhoE [locus_3116] or OmpF [locus_274]

76. D-lactate transport via diffusion (extracellular to periplasm)
   D-Lactate [extracellular space] <=> D-Lactate [periplasm]
   Genes: PhoE [locus_3116] or OmpF [locus_274] or OmpN [locus_4249] or OmpC [locus_1413]

77. DIMP transport via diffusion (extracellular to periplasm)
   DIMP C10H12N4O7P [extracellular space] <=> DIMP C10H12N4O7P [periplasm]
   Genes: PhoE [locus_3116] or OmpF [locus_274] or OmpN [locus_4249] or OmpC [locus_1413]

78. Deoxyinosine transport via diffusion (extracellular to periplasm)
   Deoxyinosine [extracellular space] <=> Deoxyinosine [periplasm]
   Genes: PhoE [locus_3116] or OmpF [locus_274] or OmpN [locus_4249] or OmpC [locus_1413]

79. L-arabinose transport via diffusion (extracellular to periplasm)
   L-Arabinose [extracellular space] <=> L-Arabinose [periplasm]
   Genes: PhoE [locus_3116] or OmpF [locus_274] or OmpN [locus_4249] or OmpC [locus_1413]

80. Dimethyl sulfoxide transport via diffusion (extracellular to periplasm)
   Dimethyl sulfoxide [extracellular space] <=> Dimethyl sulfoxide [periplasm]
   Genes: PhoE [locus_3116] or OmpF [locus_274] or OmpN [locus_4249] or OmpC [locus_1413]

81. Dimethyl sulfide transport via diffusion (extracellular to periplasm)
   Dimethyl sulfide [extracellular space] <=> Dimethyl sulfide [periplasm]
   Genes: PhoE [locus_3116] or OmpF [locus_274] or OmpN [locus_4249] or OmpC [locus_1413]

82. Dopamine transport via diffusion (extracellular to periplasm)
   Dopamine [extracellular space] <=> Dopamine [periplasm]
   Genes: PhoE [locus_3116] or OmpF [locus_274] or OmpN [locus_4249] or OmpC [locus_1413]

83. Doxorubicin transport via diffusion (extracellular to periplasm)
   Doxorubicin [extracellular space] <=> Doxorubicin [periplasm]
   Genes: OmpN [locus_4249] or OmpC [locus_1413] or OmpF [locus_274] or PhoE [locus_3116]

84. D-serine transport via diffusion (extracellular to periplasm)
   D-Serine [extracellular space] <=> D-Serine [periplasm]
   Genes: PhoE [locus_3116] or OmpF [locus_274] or OmpN [locus_4249] or OmpC [locus_1413]

85. DTMP transport via diffusion (extracellular to periplasm)
   DTMP [extracellular space] <=> DTMP [periplasm]
   Genes: PhoE [locus_3116] or OmpF [locus_274] or OmpN [locus_4249] or OmpC [locus_1413]

86. DUMP transport via diffusion (extracellular to periplasm)
   DUMP [extracellular space] <=> DUMP [periplasm]
   Genes: PhoE [locus_3116] or OmpF [locus_274] or OmpN [locus_4249] or OmpC [locus_1413]

87. Ethanolamine transport via diffusion (extracellular)
   Ethanolamine [extracellular space] <=> Ethanolamine [periplasm]
   Genes: PhoE [locus_3116] or OmpF [locus_274] or OmpN [locus_4249] or OmpC [locus_1413]

88. Ethanesulfonate transport via diffusion (extracellular to periplasm)
   Ethanesulfonate [extracellular space] <=> Ethanesulfonate [periplasm]
   Genes: PhoE [locus_3116] or OmpF [locus_274] or OmpN [locus_4249] or OmpC [locus_1413]

89. Ethanol transport via diffusion (extracellular to periplasm)
   Ethanol [extracellular space] <=> Ethanol [periplasm]
   Genes: PhoE [locus_3116] or OmpF [locus_274] or OmpN [locus_4249] or OmpC [locus_1413]

90. L-arginine transport via diffusion (extracellular to periplasm)
   L-Arginine [extracellular space] <=> L-Arginine [periplasm]
   Genes: PhoE [locus_3116] or OmpF [locus_274] or OmpN [locus_4249] or OmpC [locus_1413]

91. Fructose 6-phosphate transport via diffusion (extracellular to periplasm)
   D-Fructose 6-phosphate [extracellular space] <=> D-Fructose 6-phosphate [periplasm]
   Genes: PhoE [locus_3116] or OmpF [locus_274] or OmpN [locus_4249] or OmpC [locus_1413]

92. Formaldehyde transport via diffusion (extracellular to periplasm)
   Formaldehyde [extracellular space] <=> Formaldehyde [periplasm]
   Genes: PhoE [locus_3116] or OmpF [locus_274] or OmpN [locus_4249] or OmpC [locus_1413]

93. L-ascorbate transport via diffusion (extracellular to periplasm)
   L-Ascorbate [extracellular space] <=> L-Ascorbate [periplasm]
   Genes: PhoE [locus_3116] or OmpF [locus_274] or OmpN [locus_4249] or OmpC [locus_1413]

94. Iron (II) transport via diffusion (extracellular to periplasm)
   Fe2+ [extracellular space] <=> Fe2+ [periplasm]
   Genes: PhoE [locus_3116] or OmpF [locus_274] or OmpN [locus_4249] or OmpC [locus_1413]

95. Formate transport via diffusion (extracellular to periplasm)
   Formate [extracellular space] <=> Formate [periplasm]
   Genes: PhoE [locus_3116] or OmpF [locus_274] or OmpN [locus_4249] or OmpC [locus_1413]

96. Iron (III) transport via diffusion (extracellular to periplasm)
   Iron (Fe3+) [extracellular space] <=> Iron (Fe3+) [periplasm]
   Genes: PhoE [locus_3116] or OmpF [locus_274] or OmpN [locus_4249] or OmpC [locus_1413]

97. Fructoselysine transporter via diffusion (extracellular)
   Fructoselysine [extracellular space] <=> Fructoselysine [periplasm]
   Genes: PhoE [locus_3116] or OmpF [locus_274] or OmpN [locus_4249] or OmpC [locus_1413]

98. D-fructuronate transport via diffusion (extracellular)
   D-Fructuronate [extracellular space] <=> D-Fructuronate [periplasm]
   Genes: PhoE [locus_3116] or OmpF [locus_274] or OmpN [locus_4249] or OmpC [locus_1413]

99. L-asparagine transport via diffusion (extracellular to periplasm)
   L-Asparagine [extracellular space] <=> L-Asparagine [periplasm]
   Genes: PhoE [locus_3116] or OmpF [locus_274] or OmpN [locus_4249] or OmpC [locus_1413]

100. D-fructose transport via diffusion (extracellular to periplasm)
   D-Fructose [extracellular space] <=> D-Fructose [periplasm]
   Genes: PhoE [locus_3116] or OmpF [locus_274] or OmpN [locus_4249] or OmpC [locus_1413]

101. L-fucose transport via diffusion (extracellular to periplasm)
   L-Fucose [extracellular space] <=> L-Fucose [periplasm]
   Genes: PhoE [locus_3116] or OmpF [locus_274] or OmpN [locus_4249] or OmpC [locus_1413]

102. Fumarate transport via diffusion (extracellular to periplasm)
   Fumarate [extracellular space] <=> Fumarate [periplasm]
   Genes: PhoE [locus_3116] or OmpF [locus_274] or OmpN [locus_4249] or OmpC [locus_1413]

103. Fusidic acid transport via diffusion (extracellular to periplasm)
   Fusidic acid [extracellular space] <=> Fusidic acid [periplasm]
   Genes: OmpN [locus_4249] or OmpC [locus_1413] or OmpF [locus_274] or PhoE [locus_3116]

104. Arsenite transport via diffusion (extracellular to periplasm)
   Arsenite [extracellular space] <=> Arsenite [periplasm]
   Genes: PhoE [locus_3116] or OmpF [locus_274] or OmpN [locus_4249] or OmpC [locus_1413]

105. D-glucose 1-phosphate transport via diffusion
   D-Glucose 1-phosphate [extracellular space] <=> D-Glucose 1-phosphate [periplasm]
   Genes: PhoE [locus_3116] or OmpF [locus_274] or OmpN [locus_4249] or OmpC [locus_1413]

106. Glycero-3-phosphocholine transport via diffusion (extracellular to periplasm)
   Sn-Glycero-3-phosphocholine [extracellular space] <=> Sn-Glycero-3-phosphocholine [periplasm]
   Genes: PhoE [locus_3116] or OmpF [locus_274] or OmpN [locus_4249] or OmpC [locus_1413]

107. Glycero-3-phosphoethanolamine transport via diffusion (extracellular to periplasm)
   Sn-Glycero-3-phosphoethanolamine [extracellular space] <=> Sn-Glycero-3-phosphoethanolamine [periplasm]
   Genes: OmpF [locus_274] or OmpN [locus_4249] or OmpC [locus_1413] or PhoE [locus_3116]

108. Glycerophoglycerol transport via diffusion (extracellular to periplasm)
   Glycerophosphoglycerol [extracellular space] <=> Glycerophosphoglycerol [periplasm]
   Genes: PhoE [locus_3116] or OmpF [locus_274] or OmpN [locus_4249] or OmpC [locus_1413]

109. Glycero-3-phospho-1-inositol transport via diffusion (extracellular to periplasm)
   Sn-Glycero-3-phospho-1-inositol [extracellular space] <=> Sn-Glycero-3-phospho-1-inositol [periplasm]
   Genes: PhoE [locus_3116] or OmpF [locus_274] or OmpN [locus_4249] or OmpC [locus_1413]

110. Glycerophosphserine transport via diffusion (extracellular to periplasm)
   Glycerophosphoserine [extracellular space] <=> Glycerophosphoserine [periplasm]
   Genes: PhoE [locus_3116] or OmpF [locus_274] or OmpN [locus_4249] or OmpC [locus_1413]

111. Glucose 6-phosphate transport via diffusion (extracellular to periplasm)
   D-Glucose 6-phosphate [extracellular space] <=> D-Glucose 6-phosphate [periplasm]
   Genes: PhoE [locus_3116] or OmpF [locus_274] or OmpN [locus_4249] or OmpC [locus_1413]

112. D-gluconate transport via diffusion (extracellular to periplasm)
   D-Gluconate [extracellular space] <=> D-Gluconate [periplasm]
   Genes: PhoE [locus_3116] or OmpF [locus_274] or OmpN [locus_4249] or OmpC [locus_1413]

113. D-galactose 1-phosphate transport via diffusion (extracellular to periplasm)
   Alpha-D-Galactose 1-phosphate [extracellular space] <=> Alpha-D-Galactose 1-phosphate [periplasm]
   Genes: PhoE [locus_3116] or OmpF [locus_274] or OmpN [locus_4249] or OmpC [locus_1413]

114. Beta D-galactose transport via diffusion (extracellular to periplasm)
   Beta D-Galactose [extracellular space] <=> Beta D-Galactose [periplasm]
   Genes: PhoE [locus_3116] or OmpF [locus_274] or OmpN [locus_4249] or OmpC [locus_1413]

115. D-glucarate transport via diffusion (extracellular to periplasm)
   D-Glucarate [extracellular space] <=> D-Glucarate [periplasm]
   Genes: PhoE [locus_3116] or OmpF [locus_274] or OmpN [locus_4249] or OmpC [locus_1413]

116. L-galactonate transport via diffusion (extracellular to periplasm)
   L-Galactonate [extracellular space] <=> L-Galactonate [periplasm]
   Genes: OmpC [locus_1413] or OmpN [locus_4249] or OmpF [locus_274] or PhoE [locus_3116]

117. D-galactonate transport via diffusion (extracellular to periplasm)
   D-Galactonate [extracellular space] <=> D-Galactonate [periplasm]
   Genes: PhoE [locus_3116] or OmpF [locus_274] or OmpN [locus_4249] or OmpC [locus_1413]

118. D-galactarte transport via diffusion (extracellular to periplasm)
   D-Galactarate [extracellular space] <=> D-Galactarate [periplasm]
   Genes: PhoE [locus_3116] or OmpF [locus_274] or OmpN [locus_4249] or OmpC [locus_1413]

119. D-glucuronate 1-phosphate transport via diffusion (extracellular to periplasm)
   D-Glucuronate 1-phosphate [extracellular space] <=> D-Glucuronate 1-phosphate [periplasm]
   Genes: PhoE [locus_3116] or OmpF [locus_274] or OmpN [locus_4249] or OmpC [locus_1413]

120. D-glucuronat transport via diffusion (extracellular to periplasm)
   D-Glucuronate [extracellular space] <=> D-Glucuronate [periplasm]
   Genes: PhoE [locus_3116] or OmpF [locus_274] or OmpN [locus_4249] or OmpC [locus_1413]

121. Glucose transport via diffusion (extracellular to periplasm)
   D-Glucose [extracellular space] <=> D-Glucose [periplasm]
   Genes: PhoE [locus_3116] or OmpF [locus_274] or OmpN [locus_4249] or OmpC [locus_1413]

122. Galactitol transport via diffusion (extracellular to periplasm)
   Galactitol [extracellular space] <=> Galactitol [periplasm]
   Genes: PhoE [locus_3116] or OmpF [locus_274] or OmpN [locus_4249] or OmpC [locus_1413]

123. D-galacturonate transport via diffusion (extracellular to periplasm)
   D-Galacturonate [extracellular space] <=> D-Galacturonate [periplasm]
   Genes: PhoE [locus_3116] or OmpF [locus_274] or OmpN [locus_4249] or OmpC [locus_1413]

124. D-galactose transport via diffusion (extracellular to periplasm)
   D-Galactose [extracellular space] <=> D-Galactose [periplasm]
   Genes: PhoE [locus_3116] or OmpF [locus_274] or OmpN [locus_4249] or OmpC [locus_1413]

125. L-glutamine transport via diffusion (extracellular to periplasm)
   L-Glutamine [extracellular space] <=> L-Glutamine [periplasm]
   Genes: PhoE [locus_3116] or OmpF [locus_274] or OmpN [locus_4249] or OmpC [locus_1413]

126. D-glycerate transport via diffusion (extracellular to periplasm)
   (R)-Glycerate [extracellular space] <=> (R)-Glycerate [periplasm]
   Genes: PhoE [locus_3116] or OmpF [locus_274] or OmpN [locus_4249] or OmpC [locus_1413]

127. D-glucosamine 6-phosphate transport via diffusion (extracellular to periplasm)
   D-Glucosamine 6-phosphate [extracellular space] <=> D-Glucosamine 6-phosphate [periplasm]
   Genes: PhoE [locus_3116] or OmpF [locus_274] or OmpN [locus_4249] or OmpC [locus_1413]

128. D-glucosamine transport via diffusion (extracellular to periplasm)
   D-Glucosamine [extracellular space] <=> D-Glucosamine [periplasm]
   Genes: PhoE [locus_3116] or OmpF [locus_274] or OmpN [locus_4249] or OmpC [locus_1413]

129. Gamma-butyrobetaine transport via diffusion (extracellular to periplasm)
   Gamma-butyrobetaine [extracellular space] <=> Gamma-butyrobetaine [periplasm]
   Genes: PhoE [locus_3116] or OmpF [locus_274] or OmpN [locus_4249] or OmpC [locus_1413]

130. GDP transport via diffusion (extracellular to periplasm)
   GDP [extracellular space] <=> GDP [periplasm]
   Genes: OmpN [locus_4249] or OmpC [locus_1413] or OmpF [locus_274] or PhoE [locus_3116]

131. L-glutamate transport via diffusion (extracellular to periplasm)
   L-Glutamate [extracellular space] <=> L-Glutamate [periplasm]
   Genes: PhoE [locus_3116] or OmpF [locus_274] or OmpN [locus_4249] or OmpC [locus_1413]

132. Glyceraldehyde transport via diffusion (extracellular to periplasm)
   D-Glyceraldehyde [extracellular space] <=> D-Glyceraldehyde [periplasm]
   Genes: PhoE [locus_3116] or OmpF [locus_274] or OmpN [locus_4249] or OmpC [locus_1413]

133. Glycine betaine transport via diffusion (extracellular to periplasm)
   Glycine betaine [extracellular space] <=> Glycine betaine [periplasm]
   Genes: PhoE [locus_3116] or OmpF [locus_274] or OmpN [locus_4249] or OmpC [locus_1413]

134. Glycerol-2-phosphate transport via diffusion (extracellular to periplasm)
   Glycerol 2-phosphate [extracellular space] <=> Glycerol 2-phosphate [periplasm]
   Genes: OmpC [locus_1413] or PhoE [locus_3116] or OmpF [locus_274] or OmpN [locus_4249]

135. Glycerol-3-phosphate transport via diffusion (extracellular to periplasm)
   Glycerol 3-phosphate [extracellular space] <=> Glycerol 3-phosphate [periplasm]
   Genes: PhoE [locus_3116] or OmpF [locus_274] or OmpN [locus_4249] or OmpC [locus_1413]

136. Hydrogen peroxide transport via diffusion (external)
   Hydrogen peroxide [extracellular space] <=> Hydrogen peroxide [periplasm]
   Genes: PhoE [locus_3116] or OmpF [locus_274] or OmpN [locus_4249] or OmpC [locus_1413]

137. H2O transport via diffusion (extracellular to periplasm)
   H2O [extracellular space] <=> H2O [periplasm]
   Genes: OmpA [locus_303] or OmpL [locus_2001] or OmpC [locus_1413] or PhoE [locus_3116] or OmpG [locus_2896] or OmpN [locus_4249] or OmpF [locus_274] (can also be spontaneous)